Relations of Homo sapiens SLC22A11 in Comparative Toxicogenomics Database, through Pathway Commons
Gene-to-gene relations here were derived automatically, often by joining two papers through a shared chemical. They need not mean that one gene acts on the other.

SLC22A11 catalyses a step that precedes the step catalysed by UGT1A1 [PMID 12388633, 15843492]; UGT1A10 [PMID 12388633, 15117964, 15535975]; UGT1A3 [PMID 12388633, 15117964, 15535975, 15843492]; UGT1A4 [PMID 12388633, 15843492]; UGT1A6 [PMID 12388633, 15843492]; UGT1A7 [PMID 12388633, 15117964]; UGT1A8 [PMID 12388633, 15117964]; UGT1A9 [PMID 12388633, 15535975, 15843492]; UGT2B4 [PMID 12388633, 15843492]; UGT2B7 [PMID 8423545, 8517101, 12388633, 15535975, 15843492].
SLC22A11 changes the state of ALB [PMID 9353694, 12388633, 12807361, 16113999, 16852974, 19596536 and 2 more]; CASP1 [PMID 20639259, 22322153]; CASP3 [PMID 20639259, 32971237, 35066053, 37044272]; CASP9 [PMID 20639259, 35123991]; CCL2 [PMID 12388633, 36416909]; CCL7 [PMID 20639259, 32219433]; CXCL2 [PMID 20639259, 32219433]; CXCL8 [PMID 12388633, 20639259, 21075133, 36416909]; CYP3A7 [PMID 20639259]; EDN1 [PMID 19079593, 33007874]; EPOR [PMID 19643159, 26136230]; ESR1 [PMID 20639259, 21163906, 33049310]; ESR2 [PMID 20639259, 33049310]; HPGD [PMID 12388633, 25526675]; IGF1 [PMID 20639259, 31923581]; IL10 [PMID 20639259, 21075133]; IL12B [PMID 12388633, 36416909]; IL4 [PMID 11238116, 12388633, 20639259, 21075133]; INS [PMID 16452552, 20639259, 33007874, 35563431]; MMP2 [PMID 20639259]; MMP9 [PMID 20639259, 21075133]; NR1I2 [PMID 20639259, 33049310]; PPARA [PMID 12083418, 14706239, 16731579, 17259670, 18757529, 20637823 and 4 more]; PPARG [PMID 16731579, 20639259, 24998974, 33049310, 35752307, 35835357]; PTK2 [PMID 19643159, 20639259, 20696222, 29601859].
SLC22A11 changes the state of PTPN11 [PMID 20639259, 27572461, 35835357]; TGFB1 [PMID 19643159, 20696222]; THRA [PMID 20639259, 24819616, 33049310]; TNF [PMID 12388633, 20639259, 21075133, 36416909]; TTR [PMID 20639259, 27528273, 31077750, 35835357]; VDR [PMID 20639259, 33033332].
SLC22A11 is affected by 2,4,6-tribromophenol [PMID 31675489]; 2,4-dibromophenyl 2,4,6-tribromophenyl ether [PMID 31675489]; 3,3',5,5'-tetrabromobisphenol A [PMID 31675489]; 4-methylumbelliferone sulfate [PMID 10660625]; 4-nitrophenyl hydrogen sulfate [PMID 10660625]; 5-aza-2'-deoxycytidine [PMID 28597291]; 7,9-dihydro-1H-purine-2,6,8(3H)-trione [PMID 16135657]; 8-Br-cAMP [PMID 22079614]; Arsenic [PMID 25304211]; CGP 52608 [PMID 28238834]; Finrozole [PMID 23402939]; acetylsalicylic acid [PMID 12388633]; aflatoxin B1 [PMID 23402939, 27153756, 30157460]; alloxanthine [PMID 16135657]; aristolochic acid A [PMID 19643159]; benzo[a]pyrene [PMID 27901495, 32234424]; benzo[e]pyrene [PMID 30157460]; beta-naphthoflavone [PMID 32858204]; bisphenol A [PMID 31601247, 31675489]; bromosulfophthalein [PMID 10660625, 20639259]; bumetanide [PMID 10660625]; butanal [PMID 26079696]; calcitriol [PMID 27107558]; corticosterone [PMID 10660625]; daidzein [PMID 25319728].
SLC22A11 is affected by decabromodiphenyl ether [PMID 31675489]; diclofenac [PMID 10660625, 12388633]; disodium selenite [PMID 18175754]; estrone 3-sulfate [PMID 19643159, 25319728]; furosemide [PMID 10660625]; glutaric acid [PMID 20639259]; ibuprofen [PMID 10660625, 12388633]; indometacin [PMID 10660625, 12388633]; ketoprofen [PMID 12388633]; lead(0) [PMID 19921347]; mefenamic acid [PMID 12388633]; methapyrilene [PMID 30157460]; naproxen [PMID 12388633]; p-aminohippuric acid [PMID 20639259]; paracetamol [PMID 12388633]; perfluorodecanoic acid [PMID 20639259]; perfluoroheptanoic acid [PMID 20639259]; perfluorononanoic acid [PMID 20639259]; perfluorooctanoic acid [PMID 20639259]; phenacetin [PMID 12388633]; piroxicam [PMID 12388633]; probenecid [PMID 10660625, 20639259, 28597291, 31364238]; salicylic acid [PMID 12388633]; sulindac [PMID 12388633]; sulpiride [PMID 28597291].
SLC22A11 is affected by tris(2-butoxyethyl) phosphate [PMID 29024780]; troglitazone [PMID 25572481].
SLC22A11 is in a complex with RORA.